# NT5E
Organism: Homo sapiens
Identifier: P21589
Protein name: 5'-nucleotidase

Regulation collected from pathway and interaction resources:
FN1 (Fibronectin) acts on NT5E [CellTalkDB, Cellinker, EMBRACE, Fantom5, HPRD, Ramilowski2015, connectomeDB2020, iTALK; PMID 10470109, 9361795, 105]
LAMA1 (Laminin subunit alpha-1) acts on NT5E [CellTalkDB, Cellinker, EMBRACE, Fantom5, HPRD, Ramilowski2015, iTALK; PMID 10470109]
Signalling regulators without a cited paper, each activates NT5E: ARNT, HIF1A, LBP [Wang]
Signalling regulators without a cited paper, each inhibits NT5E: ECM1 [Wang]
Signalling regulators without a cited paper, each acts on NT5E: TNC [EMBRACE, Fantom5, STRING, iTALK]
SP1 (Transcription factor Sp1) induces transcription of NT5E [ExTRI, TRRUST, DoRothEA confidence D; PMID 10428853, 22899823]
AR (Androgen receptor) regulates transcription of NT5E [HTRIdb; PMID 20610535]
CTNNB1 (Catenin beta-1) induces transcription of NT5E [TFactS; PMID 15149841]
FOXO3 (Forkhead box protein O3) induces transcription of NT5E [IntAct; PMID 20072126]
FOXP3 (Forkhead box protein P3) regulates transcription of NT5E [HTRIdb; PMID 20554955]
GFI1 (Zinc finger protein Gfi-1) represses transcription of NT5E [ExTRI, NTNU.Curated; PMID 22406269]
HIF1A (Hypoxia-inducible factor 1-alpha) induces transcription of NT5E [ExTRI, RegNetwork, SIGNOR, TFe, TRED, TRRUST, DoRothEA confidence A; PMID 12370277]
HNF1A (Hepatocyte nuclear factor 1-alpha) induces transcription of NT5E [TRRUST, DoRothEA confidence D; PMID 10428853]
JUN (Transcription factor Jun) induces transcription of NT5E [ExTRI, NTNU.Curated; PMID 21508335]
LEF1 (Lymphoid enhancer-binding factor 1) induces transcription of NT5E [RegNetwork, TRED, TRRUST, DoRothEA confidence A; PMID 10428853]
STAT3 (Signal transducer and activator of transcription 3) induces transcription of NT5E [ExTRI, NTNU.Curated; PMID 22406269]
hsa-miR-30a-5p targets the mRNA of NT5E [miRTarBase; PMID 28158983]
Small molecules without a cited paper, each acts on NT5E: 31703 [CancerDrugsDB]
Binding partners, no direction known: NT5E [DIP, HINT; PMID 23142347, 22997138, 31116985, 32212732, 32865411, 33122192, 33399453, 34482286]

Intercellular roles and location: adhesion, cell adhesion, cell surface, cell surface enzyme, cell surface ligand, extracellular, intracellular, matrix adhesion, peripheral, plasma membrane, plasma membrane peripheral, plasma membrane transmembrane, transmembrane, transmembrane predicted